Reaction: FAD + Myristoyl-CoA <-> FADH2 + trans-Tetradec-2-enoyl-CoA (SABIO-RK)

Homo sapiens: long-chain-acyl-CoA dehydrogenase (EC 1.3.8.8), ACADM (P11310). Source: Purification and properties of short chain acyl-CoA, medium chain acyl-CoA, and isovaleryl-CoA dehydrogenases from human liver (PMID 3597357).
  - Myristoyl-CoA + FAD => FADH2 + trans-Tetradec-2-enoyl-CoA; tissue liver; activated by Phenazine methosulfate
  - FAD + Myristoyl-CoA => FADH2 + trans-Tetradec-2-enoyl-CoA; tissue liver; activated by Electron-transferring flavoprotein
  - FAD + Myristoyl-CoA => FADH2 + trans-Tetradec-2-enoyl-CoA; tissue liver; activated by Phenazine methosulfate; pH 8, 32 °C; concentration(Phenazine methosulfate) 0.003 M, kcat 5.6 s^-1, kcat/Km(Myristoyl-CoA) 5.6e+05 M^-1 s^-1, Km(Myristoyl-CoA) 1e-05 M, concentration(FAD) 0.0001 M, concentration(unknown compound) 0.004 to 0.01 mg/ml, concentration(Myristoyl-CoA) 0.0001 M
Rattus norvegicus: long-chain-acyl-CoA dehydrogenase (EC 1.3.8.8), Acadl (P15650). Source: Purification and characterization of short-chain, medium-chain, and long-chain acyl-CoA dehydrogenases from rat liver mitochondria. Isolation of the holo- and apoenzymes and conversion of the apoenzyme to the holoenzyme (PMID 3968063).
  - FAD + Myristoyl-CoA => FADH2 + trans-Tetradec-2-enoyl-CoA; tissue liver; activated by Phenazine methosulfate; pH 8, 32 °C; concentration(Myristoyl-CoA) 0.0001 M, kcat/Km(Myristoyl-CoA) 8e+05 M^-1 s^-1, kcat 6 s^-1, Km(Myristoyl-CoA) 7.4e-06 M, concentration(Phenazine methosulfate) 0.003 M, concentration(FAD) 0.0001 M, concentration(unknown compound) 0.002 to 0.02 mg/ml